RtcR regulon
Escherichia coli K-12 MG1655, RegulonDB 14.5

RtcR , "RNA terminal phosphate cyclase regulator," regulates the expression of genes involved in the ATP-dependent conversion of a 3'-phosphate at the end of RNA to 2',3'-cyclic phosphodiester RtcR belongs to the group of σ54-dependent transcriptional regulators, which contain three domains: the sensory domain located in the N terminus, the central domain involved in ATP hydrolysis and interaction with σ54, and the C-terminal domain, which contains a helix-turn-helix motif. Although the C-terminal domain and the central domain from RtcR are similar to those of other members of this group, its N-terminal domain is not. The rtcR gene is transcribed divergently from the genes it regulates.

Encoded by: rtcR
Also called: YhgB; RtcR
Active forms: RtcR
Regulator type: transcription factor
Targets: 2 genes (2 activated, 0 repressed, 0 both)
Site symmetry: inverted-repeat

Regulated transcription units and genes:
- rtcBA (promoter rtcBp, sigma54): rtcB, RNA-splicing ligase; rtcA, RNA 3'-terminal phosphate cyclase
    activator; weak evidence (gene expression analysis). PMID 9738023
